Roles of Sestrin2 in Alzheimer’s Disease: Antioxidation, Autophagy Promotion, and Beyond
Potential Roles of Sestrin2 in Alzheimer’s Disease: Antioxidation, Autophagy Promotion, and Beyond. Shang-Der Chen, et al. Biomedicines. 2021 Oct;9(10):1308. PMC8533411, F1

The cartoon diagram demonstrates the pathogenic processes of amyloid-beta peptide (Aβ) and tau protein. Through the amyloidogenic pathway, the full-length amyloid precursor protein (APP) is sequentially cleaved by β-secretase (encoded by beta-site amyloid precursor protein cleaving enzyme-1 or BACE1) and γ-secretase to generate Aβ. Newly synthesized APP is transported from the endoplasmic reticulum (ER) to the Golgi apparatus (GA) for protein maturation. The acidic pH in the trans-Golgi network (TGN) or the late GA is optimal for BACE1 activity, with production of secreted Aβ; the sequential amyloidogenic cleavages of full-length APP by β- and γ-secretase also generate soluble APP-beta (sAPPβ) and the APP intracellular domain (AICD), though these are not depicted in the diagram. A portion of the full-length APP reaching the plasma membrane may be subjected to the non-amyloidogenic cleavage by α- and then γ-secretase to release the soluble APP-alpha (sAPPα), the p3 fragment, and the AICD. Another portion of the full-length APP may also be endocytosed into early endosomes and possibly be rerouted to the acidic recycling endosomes (REs; not depicted), where BACE1 resides, for intracellular production of Aβ. Furthermore, extracellular Aβ can also be taken up through receptor binding and subsequent internalization, resulting in its accumulation within various intracellular compartments, including endosomes, multivesicular bodies (MVBs), and mitochondria (not depicted). The extracellular Aβ monomers aggregate into oligomers and then into fibrils, eventually forming senile plaques. Tau protein is a microtubule-binding protein, which is hyperphosphorylated in AD neurons. The phosphor-tau monomer may also aggregate into tau oligomers and, finally, into neurofibrillary tangles (NFTs). The intraneuronal Aβ species also oligomerize or even mix with tau proteins to form mixed aggregates. The extracellular senile plaques, the extracellular and intraneuronal Aβ oligomers, as well as tau oligomers and NFTs, together lead to excessive production of reactive oxygen species (ROS), Ca2+ overload, mitochondrial dysfunction, and disrupted energy homeostasis, ultimately causing neuronal death. In addition to those pictured above, other pathogenic mechanisms are not demonstrated in this figure due to limited space. For example, loss of tau binding destabilizes microtubules, thus compromising anterograde axonal transport of proteins, mitochondria, and vesicles from soma to the nerve terminals, which may negatively impact nerve transmission. Conversely, neurotrophic factors, especially neurotrophins, secreted from target cells also fail to be retrogradely transported from the nerve terminal back to the soma to nourish the neurons, also leading to neuronal demise. Please see the text for more details.
